Gene cluster studied by experiment.
Organism: Paenibacillus sp. JDR-2
Genome: EU024644.1, 606-12564
Loci: yesN-yesM-lplA-lplB-ytcP-arguA-xynA2-xynB
Evidence: RT-PCR 
PMID: 17921311

Genes in order:

yesN, 15-1583 (+): transcription factor, HTH_AraC,HTH_AraC,DBD-SUPERFAMILY + 0036286,DBD-SUPERFAMILY + 0035607
yesM, 1599-3317 (+): transcription factor, DBD-SUPERFAMILY + 0040366
lplA, 3451-5163 (+): transporter, TC 3.A.1.1.29
lplB, 5253-6224 (+): transporter, TC 3.A.1.1.29
ytcP, 6264-7184 (+): transporter, TC 3.A.1.1.29
aguA, 7281-9344 (+): CAZyme, GH67
xynA2, 9372-10397 (+): CAZyme, GH10
xynB, 10394-11959 (+): CAZyme, GH43_12 + CBM91

This is xylan degradation locus of Paenibacillus sp. JDR-2 (PUL0229).